Category: GPI-anchored
Organism: Homo sapiens
Source: HPMR, mainclass

Members (4):
GFRA1, GFRA2, GFRA3, GFRA4